MNXR172514: reaction in the MetaNetX namespace

Reaction: S-adenosyl-L-homocysteine + Histone H3-[monomethyl]K4 = (S)-S-adenosyl-L-methionine + Histone H3-K4
Not balanced or not checked.
Compounds:
- S-adenosyl-L-homocysteine (MNXM1102167; chebi:57856), C14H20N6O5S, charge 0, SMILES NC1=NC=NC2=C1N=CN2[C@@H]1O[C@H](CSCC[C@H]([NH3+])C(=O)[O-])[C@@H](O)[C@H]1O
- Histone H3-[monomethyl]K4 (MNXM164831; sabiorkM:29827)
- (S)-S-adenosyl-L-methionine (MNXM1363766; chebi:142094), C15H23N6O5S, charge 1, SMILES C[S@@+](CC[C@H]([NH3+])C(=O)[O-])C[C@H]1O[C@@H](N2C=NC3=C2N=CN=C3N)[C@H](O)[C@@H]1O
- Histone H3-K4 (MNXM167926; sabiorkM:29826)
EC numbers: 2.1.1.43 (Transferred entry: 2.1.1.354)

The same reaction in each source database:
- SABIO-RK 14679: S-Adenosyl-L-methionine + Histone H3-K4 = S-Adenosyl-L-homocysteine + Histone H3-[monomethyl]K4
